EC 2.3.1.24: sphingosine N-acyltransferase (BRENDA) (part 2 of 3)
Reaction: acyl-CoA + sphingosine = CoA + a ceramide

Bauer, R.; Voelzmann, A.; Breiden, B.; Schepers, U.; Farwanah, H.; Hahn, I.; Eckardt, F.; Sandhoff, K.; Hoch, M. Schlank, a member of the ceramide synthase family controls growth and body fat in Drosophila (2009), EMBO J., 28, 3706-3716 .
Organisms: Drosophila melanogaster
Function: evolution (schlank belongs to the ceramide family, schlank falls into the Lass family, phylogenetic tree of Lass family members and TRAM proteins, overview); malfunction (P-element insertions into the DLag1 locus cause defects in larval growth and fat metabolism. Schlank mutants also show reduction of storage fat, which is deposited as triacylglyerols in the fat body. Hemizygous schlank mutants show a delay of larval development and pronounced growth defects, which depend on the strength of the alleles (Figure 1A-C). Mutants carrying the stronger schlankG0349 allele fail to grow in the larval stages, although they feed. After about 3days, these animals die as small larvae, which morphologically correspond in size to first instar larvae. In contrast, hemizygous animals carrying the weaker schlankG0061 allele are developmentally delayed. Phenotypes, overview. Modulation of schlank activity correlates with the rate of ceramide de novo synthesis); metabolism (ceramide synthases use long-chain bases, sphinganine or sphingosine, and FA-CoAs with varying chain length to produce (dihydro)ceramide, which is a precursor metabolite for all sphingolipids); physiological function (schlank is involved in the de novo synthesis of a broad range of ceramides, the key metabolites of sphingolipid biosynthesis. Schlank can positively regulate fatty acid synthesis by promoting the expression of sterol-responsive element-binding protein (SREBP) and SREBP-target genes. It further prevents lipolysis by downregulating the expression of triacylglycerol lipase. Schlank negatively regulates the expression of lipases in the fat body, downregulating lipolysis. Schlank is a regulator of the balance between lipogenesis and lipolysis in Drosophila melanogaster. Schlank can act as a positive regulator of SREBP-dependent lipogenesis in Drosophila larvae. Role for ceramide synthases in regulating body fat metabolism. Schlank has both a maternal and a zygotic supply and explains the residual mRNA and protein activity in schlankG0349-mutant animals)
Localisation: membrane (Lass family members contain four to seven predicted transmembrane domains)
Source tissue: larva
Variants: H215D (site-directed mutagenesis, the point mutation, changing a highly conserved histidine 215 into glutamate, in the Lag1 motif, which inhibits ceramide synthase function in the Lass1 and 5. With schlankH215D, an increase in ceramide levels cannot be observed); construction of larvae carrying transgenic UASschlankRNAi or UASschlankHA in combination with the hsGAL4 driver line. A short heat shock (1 h) induces schlank RNAi knockdown or schlank overexpression. Modulation of schlank activity correlates with the rate of ceramide de novo synthesis
Subunits: Lass family members contain four to seven predicted transmembrane domains, a catalytic Lag1 motif and most an N-terminal domain showing sequence homology to DNA-binding homeodomains (Hox domain)
Cloning: gene schlank, located on X-chromosome
Names used: DLag1; Drosophila longevitiy assurance gene-1 homologue; schlank

Choi, S.; Snider, J.M.; Olakkengil, N.; Lambert, J.M.; Anderson, A.K.; Ross-Evans, J.S.; Cowart, L.A.; Snider, A.J. Myristate-induced endoplasmic reticulum stress requires ceramide synthases 5/6 and generation of C14-ceramide in intestinal epithelial cells (2018), FASEB J., 32, 5724-5736 .
Organisms: Mus musculus
Protein: Cers6 (Q8C172), Cers5 (Q9D6K9) (Cers6 (Q8C172): isoform CerS6; Cers5 (Q9D6K9): isoform CerS5)
Function: physiological function (inhibition by fumosinin and siRNA for isoforms CerS5 or CerS6 suppresses myristate-induced C14-ceramide generation and XBP1 splicing. Increased XBP1 splicing induces the downstream expression of IL-6 in a CerS5/CerS6-dependent manner. A myristate-enriched milk fat-based diet, but not a lard-based diet, increases C14-ceramide, XBP1 splicing and IL-6 expression in vivo); physiological function (inhibition by fumosinin and siRNA for isoforms CerS5 or CerS6 suppresses myristate-induced C14-ceramide generation and XBP1 splicing. Increased XBP1 splicing induces the downstream expression of IL-6 in a CerS5/CerS6-dependent manner. A myristate-enriched milk fat-based diet, but not a lard-based diet, increases C14-ceramide,XBP1 splicing and IL-6 expression in vivo)
Source tissue: epithelium; intestine

Wang, E.; Norred, W.P.; Bacon, C.W.; Riley, R.T.; Merrill, A.H. Inhibition of sphingolipid biosynthesis by fumonisins. Implications for diseases associated with Fusarium moniliforme (1991), J. Biol. Chem., 266, 14486-14490 .
Organisms: Rattus norvegicus, Rattus norvegicus Sprague-Dawley
Natural substrates and products: sphingosine + palmitoyl-CoA -> N-palmitoylsphingosine + CoA [Rattus norvegicus, Rattus norvegicus Sprague-Dawley]
Substrates and products: the conversion of [14C]sphinganine to N-acyl-[14C]sphinganines [Rattus norvegicus, Rattus norvegicus Sprague-Dawley]
Inhibitors (-): fumonisin B1 (complete inhibition in vivo and in vitro) [Rattus norvegicus]; fumonisins isolated from Fusarium moniliforme inhibit the conversion of sphinganine to N-acyl-sphinganines and the activity of sphingosine N-acyltransferase (ceramide synthase). No inhibiton of serine palmitoyltransferase by fumonisin B1 [Rattus norvegicus]
IC50: 0.0001 mM for fumonisin B1 (pH 7.4, 37°C) [Rattus norvegicus]
Function: malfunction (disruption of the de novo pathway of sphingolipid biosynthesis may be a critical in the diseases that have been associated with consumption of fumonisins. Fusarium moniliforme causes equine leucoencephalomalacia, porcine pulmonary edem syndrome, and liver cancer in rats) [Rattus norvegicus]; metabolism (the conversion of sphinganine to N-acyl-sphinganines is thought to precede via introduction of the 4,5-trans double bond of sphingosine) [Rattus norvegicus]
Localisation: microsome [Rattus norvegicus]
Source tissue: hepatocyte [Rattus norvegicus]; liver [Rattus norvegicus]
pH optimum: 7.4 (assay at) [Rattus norvegicus]
Temperature optimum: 37 °C (assay at) [Rattus norvegicus]
Names used: ceramide synthase [Rattus norvegicus]; sphingosine N-acyltransferase [Rattus norvegicus]

Mandon, E.C.; Ehses, I.; Rother, J.; van Echten, G.; Sandhoff, K. Subcellular localization and membrane topology of serine palmitoyltransferase, 3-dehydrosphinganine reductase, and sphinganine N-acyltransferase in mouse liver (1992), J. Biol. Chem., 267, 11144-11148 .
Organisms: Mus musculus
Substrates and products: 3-dehydrosphinganine + palmitoyl-CoA -> N-palmitoyl-3-dehydrosphinganine; sphinganine + palmitoyl-CoA -> N-palmitoylsphinganine + CoA
Inhibitors (-): 4,4'-diisothiocyanostilbene-2,2'-disulfonic acid; enzyme activitiy does not change by pretreating the endoplasmic reticulum-derived membrane vesicles with detergent
Specific activity: 0.000049 µmol/min/mg (endoplasmic reticulum-derived membrane vesicles, pH 7.5, 37°C)
Function: metabolism (serine palmitoyltransferase, 3-dehydrosphinganine reductase, and sphinganine N-acyltransferase are responsible for the first steps in sphingolipid biosynthesis forming 3-oxosphinganine, sphinganine, and dihydroceramide, respectively)
Localisation: endoplasmic reticulum (mainly, the enzyme faces the cytosolic side of the endoplasmic reticulum, so that substrates have free access to the active site); Golgi membrane (low enzyme level); vesicle (membrane vesicles derived from endoplasmic reticlum and Golgi membranes, mouse liver smooth and rough ER vesicles)
Source tissue: liver
pH optimum: 7.2 (assay at)
Temperature optimum: 37 °C (assay at)
Names used: SpAT; sphinganine N-acyltransferase

Merrill, A.H.; van Echten, G.; Wang, E.; Sandhoff, K. Fumonisin B1 inhibits sphingosine (sphinganine) N-acyltransferase and de novo sphingolipid biosynthesis in cultured neurons in situ (1993), J. Biol. Chem., 268, 27299-27306 .
Organisms: Mus musculus, Mus musculus NMRI
Substrates and products: D-erythro-sphinganine + palmitoyl-CoA -> N-palmitoyl-D-sphinganine (low activity) [Mus musculus, Mus musculus NMRI]
Inhibitors (-): fumonisin B1 (reversible competitive inhibition, inhibits ceramide synthase in mouse brain microsomes with a competitive-like kinetic behavior with respect to both sphinganine and stearoyl-CoA. Fumonisin B1 inhibits ceramide synthase activity when palmitoyl-CoA, stearoyl-CoA, or lignoceroyl-CoA are used as the co-substrate, cf. EC 2.3.1.297 and 2.3.1.24) [Mus musculus]; fumonisins block sphingosine biosynthesis by inhibiting the conversion of sphinganine to dihydroceramides, which precedes introduction of the 4,5-trans-double bond of sphingosine. Fumonisins, mycotoxins produced by Fusarium moniliforme and a number of other fungi, cause neuronal degeneration, liver and renal toxicity, cancer, and other injury to animals. Fumonisin Bl inhibits complex sphirqolipid synthesis from galactose and sphinganine, effects on the amounts of free sphingosine and sphinganine and on total complex sphingolipids, overview [Mus musculus]
Ki: inhibition kinetics [Mus musculus]
Localisation: microsome [Mus musculus]
Source tissue: brain [Mus musculus]; cerebellum [Mus musculus]; granule cell [Mus musculus]; neuron (cerebellar) [Mus musculus]
Names used: ceramide synthase [Mus musculus]; see also EC 2.3.1.299 and EC 2.3.1.297 [Mus musculus]

Lahiri, S.; Park, H.; Laviad, E.L.; Lu, X.; Bittman, R.; Futerman, A.H. Ceramide synthesis is modulated by the sphingosine analog FTY720 via a mixture of uncompetitive and noncompetitive inhibition in an Acyl-CoA chain length-dependent manner (2009), J. Biol. Chem., 284, 16090-16098 .
Organisms: Homo sapiens
Protein: CERS5 (Q8N5B7), CERS4 (Q9HA82)
Natural substrates and products: sphinganine + arachidoyl-CoA -> N-arachidoylsphinganine + CoA; sphinganine + palmitoyl-CoA -> N-palmitoylsphinganine + CoA; sphinganine + stearoyl-CoA -> N-stearoylsphinganine + CoA
Metals and ions: Mg2+ (activates)
Inhibitors (-): FTY720 (inhibits ceramide synthases and upregulates dihydrosphingosine 1-phosphate formation in human lung endothelial cells. FTY720 is a sphingosine analogue and in clinical trials as an immunomodulator. Multifaceted mode of interaction between FTY720 and CerS. Conversion to FTY720-phosphate is necessary for its clinical efficacy. FTY720 inhibits ceramide synthesis using C18-CoA to a greater extent than other acyl-CoAs, dependence on acyl-CoA chain length of inhibition of CerS activity by FTY720. Sphinganine first binds to CerS to form an E-S (CerS-sphinganine) complex, and only after formation of this complex can FTY720 bind. The binding sites of FTY720 and acyl-CoA appear to be distinct, but the interaction between sphinganine binding and FTY720 binding nevertheless impacts the rate of the reaction with respect to acyl-CoA. FTY720 inhibits ceramide synthesis at high sphinganine concentrations in vivo, but not at low concentrations, supporting a complex, possibly allosteric mode of interaction between sphinganine and FTY720 and is consistent with uncompetitive inhibitors being most effective at high substrate concentrations. FTY720 acts as a noncompetitive inhibitor toward C18-CoA. The inhibition of FTY720 toward C18-CoA is allosteric under the normal reaction conditions. Sphingolipid composition of HEK cells treated with FTY720, overview; inhibits ceramide synthases and upregulates dihydrosphingosine 1-phosphate formation in human lung endothelial cells. FTY720 is a sphingosine analogue and in clinical trials as an immunomodulator. Multifaceted mode of interaction between FTY720 and CerS. FTY720 inhibits ceramide synthesis using C18-CoA to a greater extent than other acyl-CoAs. Sphinganine first binds to CerS to form an E-S (CerS-sphinganine) complex, and only after formation of this complex can FTY720 bind. The binding sites of FTY720 and acyl-CoA appear to be distinct, but the interaction between sphinganine binding and FTY720 binding nevertheless impacts the rate of the reaction with respect to acyl-CoA. FTY720 inhibits ceramide synthesis at high sphinganine concentrations in vivo, but not at low concentrations, supporting a complex, possibly allosteric mode of interaction between sphinganine and FTY720 and is consistent with uncompetitive inhibitors being most effective at high substrate concentrations); fumonisin B1; FTY720-P has no effect on CerS5 activity. In contrast to the dual effects of fumonisin B1, which is only observed in cells overexpressing CerS, FTY720 elevates ceramide levels in untransfected cells. Dimethylsphingosine has no effect on CerS5 activity; in contrast to the dual effects of fumonisin B1, which is only observed in cells overexpressing CerS, FTY720 elevates ceramide levels in untransfected cells. Dimethylsphingosine has no effect on CerS4 activity
Ki: kinetic analysis of CerS4 inhibition by FTY 720, FTY720 inhibits CerS4 via noncompetitive inhibition toward C18-acyl-CoA
Function: malfunction (upon incubation of HEK cells with inhibitor FTY720, an increase in ceramide levels is observed, with no change in endogenous sphinganine levels. Similar increases are observed for hexosylceramide and sphingomyelin. Moreover, levels of C18-C22-ceramide are significantly increased, as were levels of C18-C22-hexosylceramide and C18-C22-sphingomyelin. This result is consistent with a complex mode of interaction of FTY720 with CerS, perhaps involving an allosteric element that is not preserved in vitro, whereby ceramide synthesis is stimulated in cells despite its inhibition by FTY720 in vitro)
Source tissue: erythrocyte; HEK-293T cell; Hep-G2 cell; lung
pH optimum: 7.4 (assay at)
Temperature optimum: 37 °C (assay at)
Cloning: gene CERS4, recombinant overexpression in HEK cells; gene CERS5, recombinant overexpression in HEK cells, FTY720 inhibits CerS1 activity to a greater extent than CerS5 in the overexpressing cells
Names used: ceramide synthase 4; ceramide synthase 5; CerS4; CerS45

Mullen, T.D.; Jenkins, R.W.; Clarke, C.J.; Bielawski, J.; Hannun, Y.A.; Obeid, L.M. Ceramide synthase-dependent ceramide generation and programmed cell death involvement of salvage pathway in regulating postmitochondrial events (2011), J. Biol. Chem., 286, 15929-15942 .
Organisms: Homo sapiens
Protein: CERS6 (Q6ZMG9), CERS5 (Q8N5B7)
Natural substrates and products: sphingosine + palmitoyl-CoA -> N-palmitoylsphingosine + CoA
Inhibitors (-): fumonisin B1 (inhibits the increase in total cellular ceramide induced by UV-C irradiation; inhibits the increase in total cellular ceramide induced by UV-C irradiation)
Function: malfunction (inhibition of CerS is able to protect from cell death. Moreover, this protection occurs downstream or independently of mitochondrial permeabilization. Inhibition of CerS greatly inhibits plasma membrane permeabilization. Combined knockdown of CerS5 and CerS6 is able to decrease long-chain ceramide accumulation and plasma membrane permeabilization. Individual CerS knockdown does not significantly inhibit total ceramide accumulation, CerS6 knockdown clearly decreases C14:0- and C16:0-Cer basally and reduces their accumulation following UV-C irradiation, CerS5 knockdown has no appreciable effects on Cer levels. Inhibition of CerS but not de novo synthesis inhibits plasma membrane rupture that is not specific to UV-C irradiation or MCF-7 cells); malfunction (inhibition of CerS is able to protect from cell death. Moreover, this protection occurs downstream or independently of mitochondrial permeabilization. Inhibition of CerS greatly inhibits plasma membrane permeabilization. Combined knockdown of CerS5 and CerS6 is able to decrease long-chain ceramide accumulation and plasma membrane permeabilization. Individual CerS knockdown does not significantly inhibit total ceramide accumulation, knockdown of CerS6 actually even increases total ceramide levels. CerS5 knockdown has no appreciable effects on Cer levels. Inhibition of CerS but not de novo synthesis inhibits plasma membrane rupture that is not specific to UV-C irradiation or MCF-7 cells); metabolism (regulation of sphingolipid metabolism by UV-C irradiation, overview. Ceramide species that are the least abundant (e.g. C18-Cer, C18:1-Cer, C20-Cer, C22:1-Cer, etc.) exhibit the greatest fold increases. More abundant ceramide species (e.g. C16-Cer, C24-Cer, and C24:1-Cer) show more modest fold changes, although they account for much more of the overall increase in ceramides); physiological function (sphingolipid ceramides are widely implicated in the regulation of programmed cell death or apoptosis. CerS5 and CerS6 regulate C16:0-Cer synthesis. Ceramide synthase inhhibitor fumonisin B1 inhibits cell death, suggesting the presence of a ceramide synthase (CerS)-dependent, sphingosine-derived pool of ceramide in regulating programmed cell death. This pool does not regulate the mitochondrial pathway, but it partially regulates activation of caspase-7 and is necessary for late plasma membrane permeabilization. Mechanisms of its generation and regulatory role during apoptosis, overview)
Expression: down-regulated (UV-C irradiation decreases the expression of CerS5 enzyme by about 50%)
Localisation: microsome
Source tissue: breast adenocarcinoma cell; HeLa cell; MCF-7 cell; MCF-7 cell (CerS2 and CerS6 are the major very long-chain and long-chain CerS isoforms in MCF-7 cells, respectively)
pH optimum: 7.4 (assay at)
Temperature optimum: 37 °C (assay at)
Cloning: gene CERS5, quantitative real-time PCR enzyme expression analysis; gene CERS6, quantitative real-time PCR enzyme expression analysis
Names used: C16:0-CerS; ceramide synthase 5; ceramide synthase 6; CerS5; CerS6

Laviad, E.L.; Kelly, S.; Merrill, A.H.; Futerman, A.H. Modulation of ceramide synthase activity via dimerization (2012), J. Biol. Chem., 287, 21025-21033 .
Organisms: Homo sapiens
Protein: CERS5 (Q8N5B7)
Natural substrates and products: sphinganine + palmitoyl-CoA -> N-palmitoylsphinganine + CoA
Metals and ions: Mg2+ (activates)
Function: chimeric mutant CerS5:TM:CerS2-HA displays slightly more activity using C16-CoA as substrate than CerS5, but remarkably, CerS2 activity measured using C22-CoA is elevated by 3fold. Isozymes CerS5 and CerS6 modulate CerS2 activity upon co-expression. This increase in CerS2 activity is abolished using a noncatalytically active form of CerS5 in the constitutive dimer (CerS5HH:TM:CerS2-HA), demonstrating that optimal CerS2 activity depends on an interaction with a catalytically active form of CerS5
Variants: H220A/H221A (site-directed mutagenesis, mutation of the two residues involved in catalytic activity completely abrogates CerS5 activity in a constitutive dimer); cloning of a chimeric HA-tagged CerS5:CerS2 isozymes heterodimer, insertion of a transmembrane (TM) domain3 between the two monomers of the dimer (CerS5:TM:CerS5-HA). The truncated mutant DELTA332-392 lacking the last putative transmembrane domain is inactive. Chimeric mutant CerS5:TM:CerS2-HA displays slightly more activity using C16-CoA as substrate than CerS5, but remarkably, CerS2 activity measured using C22-CoA is elevated by 3fold. Isozymes CerS5 and CerS6 modulate CerS2 activity upon coexpression. This increase in CerS2 activity is abolished using a noncatalytically active form of CerS5 in the constitutive dimer (CerS5HH:TM:CerS2-HA), demonstrating that optimal CerS2 activity depends on an interaction with a catalytically active form of CerS5
Subunits: dimer (CerS activity can be modulated by dimer formation. CerS5 activity is inhibited in a dominant-negative fashion by co-expression with catalytically inactive CerS5. CerS dimers are formed rapidly upon stimulation of ceramide synthesis)
pH optimum: 7.5 (assay at)
Temperature optimum: 37 °C (assay at)
Cloning: gene CERS5, recombinant expression of HA-tagged wild-type enzyme, and point mutants as well as truncated CerS5DELTAC332-392 mutant and chimeric mutant enzyme in HEK-293 cells, recombinant expression of FLAG-tagged CerS5 in HEK-293 cells
Renaturation: recombinant HA-tagged wild-type CerS5 and HA-tagged chimeric mutant CerS5:TM:CerS2 are reconstituted in 1,2-dioleoyl-sn-glycero-3-phosphocholine liposomes
Names used: ceramide synthase 5; CerS5

Sassa, T.; Hirayama, T.; Kihara, A. Enzyme activities of the ceramide synthases CERS2-6 are regulated by phosphorylation in the C-terminal region (2016), J. Biol. Chem., 291, 7477-7487 .
Organisms: Homo sapiens, Mus musculus
Protein: CERS3 (Q8IU89), CERS5 (Q8N5B7), CERS2 (Q96G23), CERS4 (Q9HA82), SIRT3 (Q9NTG7) (CERS3 (Q8IU89): isoform CerS3; CERS5 (Q8N5B7): isoform CerS5; CERS2 (Q96G23): isoform CerS2; CERS4 (Q9HA82): isoform CerS4; SIRT3 (Q9NTG7): isoform CerS6) [Homo sapiens]; Cers2 (Q924Z4) (isoform CerS2) [Mus musculus]
Substrates and products: docosanoyl-CoA + sphingosine -> CoA + N-docosanoylsphingosine [Homo sapiens]; eicosanoyl-CoA + sphingosine -> CoA + N-eicosanoylsphingosine [Homo sapiens]; hexacosanoyl-CoA + sphingosine -> CoA + N-hexacosanoylsphingosine [Homo sapiens]; expression of CERS3 increases the levels of C18-C22-ceramides, whereas it reduces the levels of C16:0-ceramide and C24-ceramides [Homo sapiens]; expression of CERS3 increases the levels of C26:0-ceramide as well as those of C18:0-ceramide, C20:0-ceramide, and C24:0-ceramide, whereas it reduces the level of C16:0-ceramide [Homo sapiens]; expression of CERS5 increases the level of C16:0-ceramide and decreases levels of C18:0-ceramide, C22:0-ceramide, and C24-ceramides [Homo sapiens]; palmitoyl-CoA + sphingosine -> CoA + N-palmitoylsphingosine [Homo sapiens]; palmitoyl-CoA + sphingosine -> CoA + palmitoylsphingosine [Homo sapiens]; stearoyl-CoA + sphingosine -> CoA + N-stearoylsphingosine [Homo sapiens]; tetracosanoyl-CoA + sphingosine -> CoA + N-tetracosanoylsphingosine [Mus musculus, Homo sapiens]
KM: 0.00107 mM for sphingosine (absence of lambda protein phosphatase, pH 7.4, 37°C) [Mus musculus]; 0.0077 mM for sphingosine (presence of lambda protein phosphatase, pH 7.4, 37°C) [Mus musculus]; 0.0546 mM for tetracosanoyl-CoA (presence of lambda protein phosphatase, pH 7.4, 37°C) [Mus musculus]; 0.0629 mM for tetracosanoyl-CoA (absence of lambda protein phosphatase, pH 7.4, 37°C) [Mus musculus]
Post-translational modification: glycoprotein [Mus musculus, Homo sapiens]; no glycoprotein [Homo sapiens]; phosphoprotein (isoform Cers2 is phosphorylated at the cytoplasmic C-terminal region. Treatment of cells with the casein kinase CK2-specific inhibitor CX-4945 lowers the phosphorylation level. Phosphorylation of CERS2 is important for its catalytic activity, acting mainly by increasing its Vmax value) [Homo sapiens]; phosphoprotein (isoform Cers2 is phosphorylated at the cytoplasmic C-terminalregion) [Mus musculus]; phosphoprotein (isoform Cers3 is phosphorylated at the cytoplasmic C-terminal region. Treatment of cells with the casein kinase CK2-specific inhibitor CX-4945 does not lower the phosphorylation level. Treatment with lambda protein phosphatase reduces the activity by 28%) [Homo sapiens]; phosphoprotein (isoform Cers4 is phosphorylated at the cytoplasmic C-terminal region. Treatment with lambda protein phosphatase reduces the activity by 52%) [Homo sapiens]; phosphoprotein (isoform Cers5 is phosphorylated at the cytoplasmic C-terminal region. Treatment with lambda protein phosphatase reduces the activity by 27%) [Homo sapiens]; phosphoprotein (isoform Cers6 is phosphorylated by serine kinase CK2 at the cytoplasmic C-terminal region. Treatment with lambda protein phosphatase reduces the activity by 10%) [Homo sapiens]
Variants: S341A (mutation in potential phosphorylation site, about 45% of wild-type activity, substrate tetracosanoyl-CoA) [Mus musculus]; S349A (mutation in potential phosphorylation site, about 90% of wild-type activity, substrate tetracosanoyl-CoA) [Mus musculus]; T346A (mutation in potential phosphorylation site, about 80% of wild-type activity, substrate tetracosanoyl-CoA) [Mus musculus]

Xu, Z.; Zhou, J.; McCoy, D.M.; Mallampalli, R.K. LASS5 is the predominant ceramide synthase isoform involved in de novo sphingolipid synthesis in lung epithelia (2005), J. Lipid Res., 46, 1229-1238 .
Organisms: Mus musculus, Mus musculus C57BL/6
Protein: Cers5 (Q9D6K9) [Mus musculus, Mus musculus C57BL/6]
Substrates and products: sphinganine + palmitoyl-CoA -> N-palmitoylsphinganine + CoA [Mus musculus, Mus musculus C57BL/6]; sphingosine + palmitoyl-CoA -> N-palmitoylsphingosine + CoA [Mus musculus, Mus musculus C57BL/6]
Inhibitors (-): fumonisin B1 (knockdown using fumonisin B 1 reduces ceramide synthase activity by 78%) [Mus musculus]
Function: malfunction (knockdown using fumonisin B 1 or LASS5 small, interfering RNA reduced ceramide synthase activity by 78% or 45%, respectively. Exogenously expressed LASS5 in lung epithelia is membrane-associated, triggering increased ceramide synthesis. Compared with control cells, cells transfected with LASS5 siRNA exhibit a 43% increase in rates of phosphatidylcholine synthesis) [Mus musculus]; metabolism (LASS5 expression alone reduces choline incorporation into phosphatidylcholine by 26%, whereas coexpression of LASS5 with sphingomyelinase produces a nearly 40% reduction in phosphatidylcholine synthesis) [Mus musculus]; physiological function (LASS5 is the major ceramide synthase gene product involved in sphingolipid production that may also regulate PtdCho metabolism in pulmonary epithelia. LASS5 regulates surfactant phosphatidylcholine (PtdCho) synthesis) [Mus musculus]
Localisation: membrane (membrane-associated) [Mus musculus]
Source tissue: epithelium [Mus musculus]; fibroblast [Mus musculus]; lung (high enzyme expression level, pulmonary LASS5 is developmentally regulated, but its expression is spatially and gender-nonspecific) [Mus musculus]; MLE-12 cell (mouse lung epithelial cell) [Mus musculus]; in primary type II epithelial cells, murine lung fibroblasts, and MLE cells, LASS5 is the predominant ceramide synthase species identified [Mus musculus]
Variants: LASS5 gene silencing by siRNAexogenously expressed LASS5 in lung epithelia is membrane-associated, triggering increased ceramide synthesis. Maximal inhibition is achieved when LASS5 is coexpressed with a plasmid encoding a neutral sphingomyelinase involved in sphingomyelin hydrolysis. Compared with control cells, cells transfected with LASS5 siRNA exhibit a 43% increase in rates of phosphatidylcholine synthesis [Mus musculus]
pH optimum: 7.4 (assay at) [Mus musculus]
Temperature optimum: 37 °C (assay at) [Mus musculus]
Cloning: gene Cers5, transient recombinant expression of His-tagged LASS5 in MLE cells [Mus musculus]
Purification: recombinant His-tagged LASS5 from MLE cells by nickel affinity chromatography and ultrafiltration [Mus musculus]
Names used: ceramide synthase 5 [Mus musculus]; CerS5 [Mus musculus]; LASS5 [Mus musculus]; longevity assurance homolog 5 [Mus musculus]

Mizutani, Y.; Kihara, A.; Chiba, H.; Tojo, H.; Igarashi, Y. 2-Hydroxy-ceramide synthesis by ceramide synthase family enzymatic basis for the preference of FA chain length (2008), J. Lipid Res., 49, 2356-2364 .
Organisms: Homo sapiens
Protein: CERS6 (Q6ZMG9), CERS5 (Q8N5B7)
Natural substrates and products: CerS6 lysate produces nonhydroxy-dihydro-ceramides that included strong bands for C14:0- and C16:0-dihydro-ceramide, but a weak band for C18:0-dihydro-ceramide; sphingosine + palmitoyl-CoA -> N-palmitoylsphingosine + CoA
Substrates and products: substrate specificity, overview; sphingosine + 2-hydroxy-palmitoyl-CoA -> N-2-hydroxy-palmitoyl-sphingosine + CoA
Function: malfunction (profiles of non-hydroxylated and 2-hydroxy-ceramides in transgenic HeLa cells expressing different CerS isozymes and or different specific interfence RNAs, overview); physiological function (differences in the expression patterns of CerS family members may play an important role in the production of the CER/2-hydroxy ceramide (CER) compositions of different chain lengths observed in different cell types and even in the altered production that occurring during keratinocyte differentiation)
Source tissue: keratinocyte (epidermal, expression analysis of the CerS family members during keratinocyte differentiation, overview)
Variants: knockdown of CerS6 by siRNA. Profiles of non-hydroxylated and 2-hydroxy-ceramides in transgenic HeLa cells expressing different CerS isozymes and or different specific interfence RNAs, overview; profiles of non-hydroxylated and 2-hydroxy-ceramides in transgenic HeLa cells expressing different CerS isozymes and or different specific interfence RNAs, overview
pH optimum: 7.5 (assay at)
Temperature optimum: 37 °C (assay at)
Cloning: gene CERS5, recombinant expression in HEK-293T cells, quantitative real-time quantitative PCR enzyme expression analysis; gene CERS6, recombinant expression in HEK-293T cells, quantitative real-time quantitative PCR enzyme expression analysis
Names used: ceramide synthase 5; ceramide synthase 6; CerS5; CerS6; LASS5; Lass6; longevity assurance homologue 5; longevity assurance homologue 6

Shimeno, H.; Soeda, S.; Sakamoto, M.; Kouchi, T.; Kowakame, T.; Kihara, T. Partial purification and characterization of sphingosine N-acyltransferase (ceramide synthase) from bovine liver mitochondrion-rich fraction (1998), Lipids, 33, 601-605 .
Organisms: Bos taurus
Protein: CERS5 (A0A3Q1MVP2)
Substrates and products: substrate specificity of the purified enzyme is determined with various acyl (C6-C22)-CoA and sphingosine or with stearoyl-CoA and sphinganine as substrates. CoA esters having regular chain (C16-C18) are good substrates. Very long chain (C22) or short chain (C6-C12) show low activity; sphinganine + stearoyl-CoA -> N-stearoylsphinganine + CoA; sphingosine + behenoyl-CoA -> N-behenoylsphingosine + CoA (low activity); sphingosine + hexanoyl-CoA -> N-hexanoylsphingosine + CoA (very low activity); sphingosine + lauroyl-CoA -> N-lauroylsphingosine + CoA (very low activity); sphingosine + oleoyl-CoA -> N-oleoylsphingosine + CoA; sphingosine + palmitoyl-CoA -> N-palmitoylsphingosine + CoA; sphingosine + stearoyl-CoA -> N-stearoylsphingosine + CoA
Inhibitors (-): 3-[(3-cholamidopropyl)dimethylammonio]-1-propanesulfonate; Triton X-100
KM: kinetics and substrate specificity, overview; 0.141 mM for palmitoyl-CoA (pH 7.5, 37°C); 0.144 mM for sphinganine (pH 7.5, 37°C); 0.146 mM for stearoyl-CoA (pH 7.5, 37°C); 0.171 mM for sphingosine (pH 7.5, 37°C); 0.18 mM for oleoyl-CoA (pH 7.5, 37°C); 0.299 mM for behenoyl-CoA (pH 7.5, 37°C); 0.358 mM for lauroyl-CoA (pH 7.5, 37°C); 0.522 mM for hexanoyl-CoA (pH 7.5, 37°C)
Specific activity: 0.0148 µmol/min/mg (purified enzyme, pH 7.5, 37°C)
Localisation: mitochondrial membrane
Source tissue: liver
Subunits: tetramer (4 * 62000-72000, SDS-PAGE)
Molecular weight: 240000-260000 Da (gel filtration)
pH optimum: 7.5
pH range: 7-8 (over 70% of maximal activity within this range)
Purification: native enzyme 98.7fold from liver mitochondrionrich fraction by solubilization with n-octyl beta-D-thioglucoside, ion exchange chromatography, sphingosine affinity chromatography, and gel filtration
Names used: ceramide synthase; ceramide synthase 5; sphingosine N-acyltransferase

Merrill, A.H.; Wang, E. Enzymes of ceramide biosynthesis (1992), Methods Enzymol., 209, 427-437 .
Organisms: Bos taurus, Rattus norvegicus
Natural substrates and products: sphinganine + palmitoyl-CoA -> N-palmitoylsphinganine + CoA [Rattus norvegicus, Bos taurus]; sphinganine + stearoyl-CoA -> N-stearoylsphinganine + CoA [Rattus norvegicus, Bos taurus]; sphingosine + palmitoyl-CoA -> N-palmitoylsphingosine + CoA [Rattus norvegicus, Bos taurus]; sphingosine + stearoyl-CoA -> N-stearoylsphingosine + CoA [Rattus norvegicus, Bos taurus]
Substrates and products: the enzyme is also active with longer-chain acyl-CoAs. Substrate preparation, overview. Usage of radiolabeled, or fluorescent substrates [Rattus norvegicus, Bos taurus]
Inhibitors (-): fumonisin B1 (potent inhibition) [Bos taurus, Rattus norvegicus]; Fumonisin B2 (potent inhibition) [Bos taurus, Rattus norvegicus]; fumonisins are mycotoxins from Fusarium moniliforme [Bos taurus, Rattus norvegicus]
Function: metabolism (the enzyme catalyzes a step in the ceramide biosynthesis, the CoA-dependent addition of a long-chain fatty acid to sphinganine. Sphinganine might be converted to sphingosine first. Pathway regulation, overview) [Rattus norvegicus, Bos taurus]
Localisation: microsome [Rattus norvegicus, Bos taurus]
Source tissue: brain [Bos taurus]; hepatocyte [Rattus norvegicus]; liver [Rattus norvegicus]
pH optimum: 7.4 (assay at) [Rattus norvegicus, Bos taurus]
Temperature optimum: 37 °C (assay at) [Rattus norvegicus, Bos taurus]
Names used: (dihydro)ceramide synthase [Rattus norvegicus, Bos taurus]; acyl-CoA : sphingosine N-acyltransferase [Rattus norvegicus, Bos taurus]; sphingosine/sphinganine acyltransferase [Rattus norvegicus, Bos taurus]